Regulator: Cytochrome c oxidase-Mitochondrial respiratory chain complex IV
Type: complex
Organism: Homo sapiens
Identifier: SIGNOR-C280
Members: NDUFA4, MT-CO1, MT-CO2, MT-CO3, COX6C, COX8A, COX5B, COX6A1, COX4I1, COX7A2, COX6B1, COX7C, COX5A, COX7B

Targets:
1. Cytochrome c oxidase-Mitochondrial respiratory chain complex IV (complex) up-regulates Respiratory electron transport chain (phenotype) (indirect). PMID 30030361
2. Cytochrome c oxidase-Mitochondrial respiratory chain complex IV (complex) up-regulates the quantity of water (small molecule) by chemical modification. PMID 10563795
3. Cytochrome c oxidase-Mitochondrial respiratory chain complex IV (complex) down-regulates the quantity of dioxygen (small molecule) by chemical modification. PMID 10563795
4. Cytochrome c oxidase-Mitochondrial respiratory chain complex IV (complex) up-regulates the quantity of hydron (chemical) by relocalization. PMID 10563795